A KEGG organism pathway
Organism: Homo sapiens (human) (Eukaryotes > Animals > Mammals > Primates)

[Interactions and regulation]
* TLR4 indirectly activates TICAM1.
* TICAM1 indirectly induces expression of IFNB1, CCL5 and CCL2.
* IFNG activates IFNGR1/IFNGR2.
* IFNGR1/IFNGR2 indirectly activates NOS2.
* TNF activates TNFRSF1A.
* TNFRSF1A indirectly activates NOS2.
* The complex of TLR6 + TLR2 activates MYD88.
* MYD88 activates IRAK1/IRAK4.
* MYD88 indirectly activates NOS2.
* IRAK1/IRAK4 activates TRAF6.
* TRAF6 indirectly activates MAP2K4 and CHUK/IKBKB/IKBKG.
* TRAF6 indirectly activates MAPK1/MAPK3 and MAPK14 group (MAPK14, MAPK11, MAPK13, MAPK12) by phosphorylation.
* MAP2K4 activates MAPK8/MAPK9/MAPK10 by phosphorylation.
* MAPK8/MAPK9/MAPK10 activates FOS/JUN by phosphorylation.
* FOS/JUN induces expression of IFNB1, CCL5, CCL2, TNF, IL12A/IL12B, IL6, CXCL8 and CCL3L3/CCL3/CCL3L1.
* MAPK14 group activates FOS/JUN.
* MAPK14 group indirectly activates PPP2CA group (PPP2CA, PPP2CB, PPP2R1A, PPP2R1B, PPP2R2A, PPP2R2B, PPP2R2C, PPP2R2D).
* PPP2CA group inhibits IRAK1/IRAK4 by dephosphorylation.
* MAPK1/MAPK3 activates FOS/JUN.
* CHUK/IKBKB/IKBKG phosphorylates NFKBIA.
* NFKBIA dissociates from NFKB1/RELA.
* NFKB1/RELA activates PPP2CA group.
* NFKB1/RELA induces expression of IL1B.
* TLR9 activates MYD88.
* CALR inhibits C1QA/C1QB/C1QC.
* IL10 indirectly inhibits NOS2.
* TGFB1/TGFB2/TGFB3 indirectly inhibits NOS2.
* ACE inhibits KNG1.
* KNG1 activates BDKRB2.
* BDKRB2 activates GNA11 group (GNA11, GNA15, GNAQ, GNA14).
* GNA11 group indirectly activates PLCB1 group (PLCB1, PLCB2, PLCB3, PLCB4).
* GNAI1 group (GNAI1, GNAI2, GNAI3, GNAO1) indirectly activates PLCB1 group.
* GNAL/GNAS indirectly activates ADCY1.
* PIK3CA group (PIK3CA, PIK3CB, PIK3CD, PIK3R1, PIK3R2, PIK3R3, P3R3URF-PIK3R3) activates AKT3/AKT1/AKT2 via Phosphatidylinositol-3,4,5-trisphosphate.
* FASLG activates FAS.
* FAS activates FADD.
* FADD activates CASP8.
* FADD binds CFLAR.
* CFLAR inhibits CASP8.
* TNFRSF1A indirectly activates FADD.
* The complex of TGFBR1 + TGFBR2 activates SMAD2 by phosphorylation.
* SMAD2 induces expression of SERPINE1.
* FAS indirectly activates CASP8.
* CASP8 indirectly activates NFKBIA.
* NFKB1/RELA induces expression of IL2.
* CD3D group (CD3D, CD3E, CD3G, CD247) indirectly activates CASP8.

[Genes]
* AKT3 (10000): AKT serine/threonine kinase 3 [K04456; EC 2.7.11.1]
* TLR6 (10333): toll like receptor 6 [K10169]
* ADCY1 (107): adenylate cyclase 1 [K08041; EC 4.6.1.1]
* P3R3URF-PIK3R3 (110117499): P3R3URF-PIK3R3 readthrough [K02649]
* CHUK (1147): component of inhibitor of nuclear factor kappa B kinase complex [K04467; EC 2.7.11.10]
* MAPK14 (1432): mitogen-activated protein kinase 14 [K04441; EC 2.7.11.24]
* TICAM1 (148022): TIR domain containing adaptor molecule 1 [K05842]
* ACE (1636): angiotensin I converting enzyme [K01283; EC 3.4.15.1]
* AKT1 (207): AKT serine/threonine kinase 1 [K04456; EC 2.7.11.1]
* AKT2 (208): AKT serine/threonine kinase 2 [K04456; EC 2.7.11.1]
* PLCB1 (23236): phospholipase C beta 1 [K05858; EC 3.1.4.11]
* FOS (2353): Fos proto-oncogene, AP-1 transcription factor subunit [K04379]
* GNA11 (2767): G protein subunit alpha 11 [K04635]
* GNA15 (2769): G protein subunit alpha 15 [K04637]
* GNAI1 (2770): G protein subunit alpha i1 [K04630]
* GNAI2 (2771): G protein subunit alpha i2 [K04630]
* GNAI3 (2773): G protein subunit alpha i3 [K04630]
* GNAL (2774): G protein subunit alpha L [K04633]
* GNAO1 (2775): G protein subunit alpha o1 [K04534]
* GNAQ (2776): G protein subunit alpha q [K04634]
* GNAS (2778): GNAS complex locus [K04632]
* IFNB1 (3456): interferon beta 1 [K05415]
* IFNG (3458): interferon gamma [K04687]
* IFNGR1 (3459): interferon gamma receptor 1 [K05132]
* IFNGR2 (3460): interferon gamma receptor 2 [K05133]
* FAS (355): Fas cell surface death receptor [K04390]
* IKBKB (3551): inhibitor of nuclear factor kappa B kinase subunit beta [K07209; EC 2.7.11.10]
* IL1B (3553): interleukin 1 beta [K04519]
* IL2 (3558): interleukin 2 [K05429]
* FASLG (356): Fas ligand [K04389]
* IL6 (3569): interleukin 6 [K05405]
* CXCL8 (3576): C-X-C motif chemokine ligand 8 [K10030]
* IL10 (3586): interleukin 10 [K05443]
* IL12A (3592): interleukin 12A [K05406]
* IL12B (3593): interleukin 12B [K05425]
* IRAK1 (3654): interleukin 1 receptor associated kinase 1 [K04730; EC 2.7.11.1]
* JUN (3725): Jun proto-oncogene, AP-1 transcription factor subunit [K04448]
* KNG1 (3827): kininogen 1 [K03898]
* SMAD2 (4087): SMAD family member 2 [K04500]
* CCL3L3 (414062): C-C motif chemokine ligand 3 like 3 [K05408]
* MYD88 (4615): MYD88 innate immune signal transduction adaptor [K04729]
* NFKB1 (4790): nuclear factor kappa B subunit 1 [K02580]
* NFKBIA (4792): NFKB inhibitor alpha [K04734]
* NOS2 (4843): nitric oxide synthase 2 [K13241; EC 1.14.13.39]
* SERPINE1 (5054): serpin family E member 1 [K03982]
* IRAK4 (51135): interleukin 1 receptor associated kinase 4 [K04733; EC 2.7.11.1]
* PIK3CA (5290): phosphatidylinositol-4,5-bisphosphate 3-kinase catalytic subunit alpha [K00922; EC 2.7.1.153]
* PIK3CB (5291): phosphatidylinositol-4,5-bisphosphate 3-kinase catalytic subunit beta [K00922; EC 2.7.1.153]
* PIK3CD (5293): phosphatidylinositol-4,5-bisphosphate 3-kinase catalytic subunit delta [K00922; EC 2.7.1.153]
* PIK3R1 (5295): phosphoinositide-3-kinase regulatory subunit 1 [K02649]
* PIK3R2 (5296): phosphoinositide-3-kinase regulatory subunit 2 [K02649]
* PLCB2 (5330): phospholipase C beta 2 [K05858; EC 3.1.4.11]
* PLCB3 (5331): phospholipase C beta 3 [K05858; EC 3.1.4.11]
* PLCB4 (5332): phospholipase C beta 4 [K05858; EC 3.1.4.11]
* TLR9 (54106): toll like receptor 9 [K10161]
* PPP2CA (5515): protein phosphatase 2 catalytic subunit alpha [K04382; EC 3.1.3.16]
* PPP2CB (5516): protein phosphatase 2 catalytic subunit beta [K04382; EC 3.1.3.16]
* PPP2R1A (5518): protein phosphatase 2 scaffold subunit Aalpha [K03456]
* PPP2R1B (5519): protein phosphatase 2 scaffold subunit Abeta [K03456]
* PPP2R2A (5520): protein phosphatase 2 regulatory subunit Balpha [K04354]
* PPP2R2B (5521): protein phosphatase 2 regulatory subunit Bbeta [K04354]
* PPP2R2C (5522): protein phosphatase 2 regulatory subunit Bgamma [K04354]
* PPP2R2D (55844): protein phosphatase 2 regulatory subunit Bdelta [K04354]
* MAPK1 (5594): mitogen-activated protein kinase 1 [K04371; EC 2.7.11.24]
* MAPK3 (5595): mitogen-activated protein kinase 3 [K04371; EC 2.7.11.24]
* MAPK8 (5599): mitogen-activated protein kinase 8 [K04440; EC 2.7.11.24]
* MAPK11 (5600): mitogen-activated protein kinase 11 [K04441; EC 2.7.11.24]
* MAPK9 (5601): mitogen-activated protein kinase 9 [K04440; EC 2.7.11.24]
* MAPK10 (5602): mitogen-activated protein kinase 10 [K04440; EC 2.7.11.24]
* MAPK13 (5603): mitogen-activated protein kinase 13 [K04441; EC 2.7.11.24]
* RELA (5970): RELA proto-oncogene, NF-kB subunit [K04735]
* BDKRB2 (624): bradykinin receptor B2 [K03916]
* MAPK12 (6300): mitogen-activated protein kinase 12 [K04441; EC 2.7.11.24]
* CCL2 (6347): C-C motif chemokine ligand 2 [K14624]
* CCL3 (6348): C-C motif chemokine ligand 3 [K05408]
* CCL3L1 (6349): C-C motif chemokine ligand 3 like 1 [K05408]
* CCL5 (6352): C-C motif chemokine ligand 5 [K12499]
* MAP2K4 (6416): mitogen-activated protein kinase kinase 4 [K04430; EC 2.7.12.2]
* TGFB1 (7040): transforming growth factor beta 1 [K13375]
* TGFB2 (7042): transforming growth factor beta 2 [K13376]
* TGFB3 (7043): transforming growth factor beta 3 [K13377]
* TGFBR1 (7046): transforming growth factor beta receptor 1 [K04674; EC 2.7.11.30]
* TGFBR2 (7048): transforming growth factor beta receptor 2 [K04388; EC 2.7.11.30]
* TLR2 (7097): toll like receptor 2 [K10159]
* TLR4 (7099): toll like receptor 4 [K10160]
* C1QA (712): complement C1q A chain [K03986]
* TNF (7124): tumor necrosis factor [K03156]
* C1QB (713): complement C1q B chain [K03987]
* TNFRSF1A (7132): TNF receptor superfamily member 1A [K03158]
* C1QC (714): complement C1q C chain [K03988]
* C3 (718): complement C3 [K03990]
* TRAF6 (7189): TNF receptor associated factor 6 [K03175; EC 2.3.2.27]
* CALR (811): calreticulin [K08057]
* CASP8 (841): caspase 8 [K04398; EC 3.4.22.61]
* PIK3R3 (8503): phosphoinositide-3-kinase regulatory subunit 3 [K02649]
* IKBKG (8517): inhibitor of nuclear factor kappa B kinase regulatory subunit gamma [K07210]
* FADD (8772): Fas associated via death domain [K02373]
* CFLAR (8837): CASP8 and FADD like apoptosis regulator [K04724]
* CD3D (915): CD3 delta subunit of T-cell receptor complex [K06450]
* CD3E (916): CD3 epsilon subunit of T-cell receptor complex [K06451]
* CD3G (917): CD3 gamma subunit of T-cell receptor complex [K06452]
* CD247 (919): CD247 molecule [K06453]
* GNA14 (9630): G protein subunit alpha 14 [K04636]

[Compounds on the reference map, across all species]
L-Arginine; Calcium cation; Nitric oxide; 3',5'-Cyclic AMP; D-myo-Inositol 1,4,5-trisphosphate; Phosphatidylinositol-3,4,5-trisphosphate

Name of this pathway: Chagas disease - Homo sapiens (human)
KEGG pathway hsa05142
Class: Human Diseases > Infectious disease: parasitic

Trypanosoma cruzi is an intracellular protozoan parasite that causes Chagas disease, also called American trypanosomiasis. The parasite life cycle involves hematophagous reduviid bugs as vectors. Once parasites enter the host body, they invade diverse host cells including cardiomyocytes. Establishment of infection depends on various parasite molecules such as cruzipain, oligopeptidase B, and trans-sialidase that activate Ca2+ signaling. Internalized parasites escape from the parasitophorous vacuole using secreted pore-forming TcTOX molecule and replicate in the cytosol. Multiplied parasites eventually lyse infected host cells and are released in the circulation. During these events, the parasites manipulate host innate immunity and elicit cardiomyocyte hypertrophy. T lymphocyte responses are also disturbed.

[Diseases]
* Chagas disease; American trypanosomiasis (H00358)

[Related pathways]
* Arginine and proline metabolism; Calcium signaling pathway; Phosphatidylinositol signaling system; Apoptosis; TGF-beta signaling pathway; Complement and coagulation cascades; Toll-like receptor signaling pathway; Leukocyte transendothelial migration

[References]
* Bogdan C and Rollinghoff M. How do protozoan parasites survive inside macrophages? Parasitol Today 15:22-8 (1999) doi:10.1016/S0169-4758(98)01362-3
* Gazzinelli RT and Denkers EY. Protozoan encounters with Toll-like receptor signalling pathways: implications for host parasitism. Nat Rev Immunol 6:895-906 (2006) doi:10.1038/nri1978
* Norris KA et al. Characterization of a Trypanosoma cruzi C3 binding protein with functional and genetic similarities to the human complement regulatory protein, decay-accelerating factor. J Immunol 147:2240-7 (1991) PMID:1717552
* Aguilar L et al. F(ab')2 antibody fragments against Trypanosoma cruzi calreticulin inhibit its interaction with the first component of human complement. Biol Res 38:187-95 (2005) doi:10.4067/S0716-97602005000200008
* Campos MA and Gazzinelli RT. Trypanosoma cruzi and its components as exogenous mediators of inflammation recognized through Toll-like receptors. Mediators Inflamm 13:139-43 (2004) doi:10.1080/09511920410001713565
* Burleigh BA and Woolsey AM. Cell signalling and Trypanosoma cruzi invasion. Cell Microbiol 4:701-11 (2002) doi:10.1046/j.1462-5822.2002.00226.x
* Tarleton RL. Immune system recognition of Trypanosoma cruzi. Curr Opin Immunol 19:430-4 (2007) doi:10.1016/j.coi.2007.06.003
* Andrade LO and Andrews NW. The Trypanosoma cruzi-host-cell interplay: location, invasion, retention. Nat Rev Microbiol 3:819-23 (2005) doi:10.1038/nrmicro1249
* Tan H and Andrews NW. Don't bother to knock--the cell invasion strategy of Trypanosoma cruzi. Trends Parasitol 18:427-8 (2002) doi:10.1016/S1471-4922(02)02368-1
* Burleigh BA and Andrews NW. Signaling and host cell invasion by Trypanosoma cruzi. Curr Opin Microbiol 1:461-5 (1998) doi:10.1016/S1369-5274(98)80066-0
* Stempin C et al. Alternative activation and increase of Trypanosoma cruzi survival in murine macrophages stimulated by cruzipain, a parasite antigen. J Leukoc Biol 72:727-34 (2002) doi:10.1189/jlb.72.4.727
* Burleigh BA. Host cell signaling and Trypanosoma cruzi invasion: do all roads lead to lysosomes? Sci STKE 2005:pe36 (2005) doi:10.1126/stke.2932005pe36
* Gazzinelli RT et al. The microbicidal activity of interferon-gamma-treated macrophages against Trypanosoma cruzi involves an L-arginine-dependent, nitrogen oxide-mediated mechanism inhibitable by interleukin-10 and transforming growth factor-beta. Eur J Immunol 22:2501-6 (1992) PMID:1396957
* Andrews NW et al. A T. cruzi-secreted protein immunologically related to the complement component C9: evidence for membrane pore-forming activity at low pH. Cell 61:1277-87 (1990) PMID:2194668
* Freire-de-Lima CG et al. Proapoptotic activity of a Trypanosoma cruzi ceramide-containing glycolipid turned on in host macrophages by IFN-gamma. J Immunol 161:4909-16 (1998) PMID:9794425
* Hashimoto M et al. Trypanosoma cruzi posttranscriptionally up-regulates and exploits cellular FLIP for inhibition of death-inducing signal. Mol Biol Cell 16:3521-8 (2005) doi:10.1091/mbc.E04-12-1051
* Ropert C et al. Inhibition of a p38/stress-activated protein kinase-2-dependent phosphatase restores function of IL-1 receptor-associate kinase-1 and reverses Toll-like receptor 2- and 4-dependent tolerance of macrophages. J Immunol 171:1456-65 (2003) doi:10.4049/jimmunol.171.3.1456
* Ouaissi A et al. The Trypanosoma cruzi Tc52-released protein induces human dendritic cell maturation, signals via Toll-like receptor 2, and confers protection against lethal infection. J Immunol 168:6366-74 (2002) doi:10.4049/jimmunol.168.12.6366
* Teixeira MM et al. Chemokines, inflammation and Trypanosoma cruzi infection. Trends Parasitol 18:262-5 (2002) doi:10.1016/S1471-4922(02)02283-3
* Camargo MM et al. Glycosylphosphatidylinositol-anchored mucin-like glycoproteins isolated from Trypanosoma cruzi trypomastigotes initiate the synthesis of proinflammatory cytokines by macrophages. J Immunol 158:5890-901 (1997) PMID:9190942
